# (S)-8-oxocitronellyl enol cyclase [(+)-cis,cis-nepetalactol-forming]
KEGG reaction R12521

Equation:
(S)-8-Oxocitronellyl enol <=> (+)-cis,cis-Nepetalactol

Compounds:
  (+)-cis,cis-Nepetalactol (C22200, C10H16O2)
  (S)-8-Oxocitronellyl enol (C22225, C10H16O2)

Enzymes:
  (+)-cis,cis-nepetalactol synthase (EC 5.5.1.35)

Cross-references:
  RHEA: 61423
